MNXR95690: L-alanyl-gamma-glutamate epimerase

Reaction: L-alanyl-D-glutamate (MNXM3630) = L-alanyl-L-glutamate (MNXM4026)
Mass and charge balanced.
EC numbers: 5.1.1; 5.1.1.-; 5.1.1.20 (L-Ala-D/L-Glu epimerase)

The same reaction in each source database:
- BiGG ALAGLUE (L-alanyl-gamma-glutamate epimerase): L-alanine-L-glutamate = L-alanine-D-glutamate
- KEGG R10938 (L-alanyl-D-glutamate epimerase): L-Alanyl-D-glutamate <=> L-Alanyl-L-glutamate
- MetaCyc RXN0-5228: L-alanyl-D-glutamate <=> L-alanyl-L-glutamate
- Rhea 28394: L-alanyl-L-glutamate = L-alanyl-D-glutamate
- SABIO-RK 7810: L-Alanyl-D-glutamate = L-Alanyl-L-glutamate
- ModelSEED rxn08100 (RXN0-5228.c; L-alanyl-gamma-glutamate epimerase): L-alanine-D-glutamate = L-alanine-L-glutamate
